A compound

[Properties]
Formula: C8H14N2O6
Exact mass: 234.0852
Mol weight: 234.21

[Reactions]
this compound + NAD+ + H2O <=> 2-Oxoglutarate + L-2,3-Diaminopropanoate + NADH + H+ (R11655, EC 1.5.1.51)
O-Phospho-L-serine + L-Glutamate <=> this compound + Orthophosphate (R11705, EC 2.5.1.140)

[Pathways]
Biosynthesis of various siderophores (map00975)
Biosynthesis of various antibiotics (map00998)
Metabolic pathways (map01100)
Biosynthesis of secondary metabolites (map01110)

[Modules]
Staphyloferrin B biosynthesis, L-serine => staphyloferrin B (M00875)

Name of this compound: N-[(2S)-2-Amino-2-carboxyethyl]-L-glutamate
KEGG compound C21559

[Cross-references]
PubChem: 336445197
PDB-CCD: AE5[PDBj]
